MNXR103799: RE3122

Reaction: (2E,7Z,10Z,13Z,16Z,19Z)-docosahexaenoyl-CoA (MNXM730934) + H2O (WATER) = 3(S)-hydroxy-docosa-7,10,13,16,19-all-cis-pentaenoyl-CoA (MNXM730942)
Mass and charge balanced.
Compounds:
- (2E,7Z,10Z,13Z,16Z,19Z)-docosahexaenoyl-CoA (MNXM730934; chebi:76461), C43H62N7O17P3S, charge -4, SMILES CC/C=C\C/C=C\C/C=C\C/C=C\C/C=C\CCC/C=C/C(=O)SCCNC(=O)CCNC(=O)[C@H](O)C(C)(C)COP(=O)([O-])OP(=O)([O-])OC[C@H]1O[C@@H](N2C=NC3=C2N=CN=C3N)[C@H](O)[C@@H]1OP(=O)([O-])[O-]
- H2O (WATER; mnx:WATER), H2O, charge 0, SMILES [H]O[H]
- 3(S)-hydroxy-docosa-7,10,13,16,19-all-cis-pentaenoyl-CoA (MNXM730942; biggM:CE4817), C43H64N7O18P3S, charge -4, SMILES CC/C=C\C/C=C\C/C=C\C/C=C\C/C=C\CCCC(O)CC(=O)SCCNC(=O)CCNC(=O)C(O)C(C)(C)COP(=O)([O-])OP(=O)([O-])OCC1O[C@H](N2C=NC3=C2N=CN=C3N)C(O)C1OP(=O)([O-])[O-]

The same reaction in each source database:
- BiGG RE3122C (RE3122): H2O H2O + 2-trans-7,10,13,16,19-all-cis-docosahexaenoyl-CoA = 3(S)-hydroxy-docosa-7,10,13,16,19-all-cis-pentaenoyl-CoA
